Testis-specific serine kinase 1 (gene TSSK1, UniProt A0ZT98, HMDBP09494); also called SubName: cDNA FLJ16575 fis, clone TESTI2004706, highly similar to Testis-specific serine/threonine-protein kinase 1 (EC 2.7.11.1)

Organism: Homo sapiens
Type: enzyme
General function: Involved in protein kinase activity
Domains: Pkinase (PF00069)

Associated metabolites:
Adenosine triphosphate; ADP

Gene Ontology:
Function: cation binding; protein serine/threonine kinase activity; protein kinase activity; magnesium ion binding; atp binding; adenyl ribonucleotide binding; adenyl nucleotide binding; purine nucleoside binding; nucleoside binding; kinase activity; transferase activity, transferring phosphorus-containing groups; transferase activity; catalytic activity; binding; metal ion binding; ion binding
Process: metabolic process; cellular process; cellular metabolic process; phosphorus metabolic process; phosphate metabolic process; phosphorylation; protein amino acid phosphorylation; cellular developmental process; cell differentiation

References:
PMID 14702039, PMID 11181995